Text mining of the figure suggests these Homo sapiens genes: F2, TDO2, IDO1

Caption: The reaction catalyzed by TDO and by IDO.
Paper: The second enzyme in pyrrolnitrin biosynthetic pathway is related to the heme-dependent dioxygenase superfamily. Walter De Laurentis, et al. Biochemistry. ;46(43):12393-12404. PMC3326534, S2
Pathway figure: The reaction catalyzed by TDO and by IDO
